Reactions and enzymes of one metabolic pathway
1. alpha-D-mannose 1-phosphate = D-mannose 6-phosphate
   enzyme: phosphoglucosamine mutase (EC 5.4.2.10) [Escherichia coli K-12 glmM; Bacillus subtilis subsp. subtilis str. 168 glmM]; phosphoglucomutase (alpha-D-glucose-1,6-bisphosphate-dependent) (EC 5.4.2.2) [Homo sapiens PGM1, PGM2; Mus musculus Pgm1, Pgm2; Saccharomyces cerevisiae S288C PGM1, PGM2; Escherichia coli K-12 pgm; Arabidopsis thaliana At1g23190, At1g70730, PGMP; Bacillus subtilis subsp. subtilis str. 168 pgcA]; phosphomannomutase (EC 5.4.2.8) [Homo sapiens PMM1, PMM2; Mus musculus Pmm1, Pmm2; Saccharomyces cerevisiae S288C SEC53; Escherichia coli K-12 manB; Arabidopsis thaliana PMM]
   note: intermediate (see [CPD:C03693]); natural substrates
   ids: KEGG R01818; MetaCyc PHOSMANMUT-RXN; SABIO-RK 69; BRENDA BR24,BS1189
2. GTP + alpha-D-mannose 1-phosphate = diphosphate + GDP-mannose
   enzyme: mannose-1-phosphate guanylyltransferase (EC 2.7.7.13) [Homo sapiens GMPPB; Mus musculus Gmppb; Saccharomyces cerevisiae S288C PSA1; Escherichia coli K-12 manC; Arabidopsis thaliana CYT1, At3g55590, At4g30570]; glucose-1-phosphate thymidylyltransferase (EC 2.7.7.24) [Escherichia coli K-12 rfbA, rffH; Bacillus subtilis subsp. subtilis str. 168 rmlA]; nucleoside-triphosphate-aldose-1-phosphate nucleotidyltransferase (EC 2.7.7.28); fucose-1-phosphate guanylyltransferase (EC 2.7.7.30) [Homo sapiens FPGT; Mus musculus Fpgt; Arabidopsis thaliana FKGP]; glucose-1-phosphate guanylyltransferase (EC 2.7.7.34); D-glycero-alpha-D-manno-heptose 1-phosphate guanylyltransferase (EC 2.7.7.71)
   note: natural substrates
   ids: KEGG R00885; MetaCyc 2.7.7.13-RXN; SABIO-RK 15252,587,8539; BRENDA BR47862,BS358533
3. GDP + alpha-D-mannose 1-phosphate = phosphate + GDP-mannose
   enzyme: mannose-1-phosphate guanylyltransferase (GDP) (EC 2.7.7.22); aldose-1-phosphate nucleotidyltransferase (EC 2.7.7.37); GDP-L-galactose/GDP-D-glucose: hexose 1-phosphate guanylyltransferase (EC 2.7.7.69) [Arabidopsis thaliana VTC2, VTC5]
   note: natural substrates
   ids: KEGG R00883; MetaCyc MANNPGUANYLTRANGDP-RXN; SABIO-RK 9123; BRENDA BR47869,BS358463
4. GDP-alpha-D-mannose = GDP-4-dehydro-alpha-D-rhamnose + H2O
   enzyme: GDP-mannose 4,6-dehydratase (EC 4.2.1.47) [Homo sapiens GMDS; Mus musculus Gmds; Escherichia coli K-12 gmd; Arabidopsis thaliana GMD1, MUR1]
   note: natural substrates
   ids: KEGG R00888; MetaCyc GDPMANDEHYDRA-RXN; SABIO-RK 588; BRENDA BR426
5. ATP + D-mannose = ADP + D-mannose 6-phosphate
   enzyme: hexokinase (EC 2.7.1.1) [Homo sapiens HKDC1, HK1, HK2, HK3, GCK; Mus musculus Hkdc1, Hk1, Hk2, Hk3, Gck; Saccharomyces cerevisiae S288C HXK1, HXK2; Arabidopsis thaliana HXK1, HXK2, HXK3, At3g20040, At1g47840, At4g37840]; glucokinase (EC 2.7.1.2) [Saccharomyces cerevisiae S288C EMI2, GLK1; Escherichia coli K-12 glk; Bacillus subtilis subsp. subtilis str. 168 glcK]; fructokinase (EC 2.7.1.4) [Escherichia coli K-12 mak; Arabidopsis thaliana At2g31390, At1g06030, At1g06020, At3g59480, At4g10260, At1g66430, At5g51830, At1g50390; Bacillus subtilis subsp. subtilis str. 168 gmuE]; allose kinase (EC 2.7.1.55) [Escherichia coli K-12 alsK]; N-acylmannosamine kinase (EC 2.7.1.60) [Homo sapiens GNE, NAGK; Mus musculus Gne, Nagk; Escherichia coli K-12 nanK]; mannokinase (EC 2.7.1.7)
   note: natural substrates
   ids: KEGG R01326; MetaCyc MANNKIN-RXN; SABIO-RK 575; BRENDA BR47797
6. GDP-alpha-D-perosamine + 2-oxoglutarate = GDP-4-dehydro-alpha-D-rhamnose + L-glutamate
   enzyme: GDP-perosamine synthase (EC 2.6.1.102)
   note: natural substrates
   ids: MetaCyc RXN-8953; BRENDA BR50674
7. D-Mannose 6-phosphate = D-fructose 6-phosphate
   enzyme: mannose-6-phosphate isomerase (EC 5.3.1.8) [Homo sapiens MPI; Mus musculus Mpi; Saccharomyces cerevisiae S288C PMI40; Escherichia coli K-12 manA; Arabidopsis thaliana PMI1, PMI2; Bacillus subtilis subsp. subtilis str. 168 manA, gmuF, yvyI]; glucose-6-phosphate isomerase (EC 5.3.1.9) [Homo sapiens GPI; Mus musculus Gpi; Saccharomyces cerevisiae S288C PGI1; Escherichia coli K-12 pgi; Arabidopsis thaliana PGI1, PGIC; Bacillus subtilis subsp. subtilis str. 168 pgi]
   note: natural substrates
   ids: KEGG R00772,R01819; MetaCyc MANNPISOM-RXN; SABIO-RK 1124; BRENDA BR239
8. GDP-mannose + H2O = GMP + D-mannose 1-phosphate
   enzyme:  (EC 3.6.1); ADP-ribose diphosphatase (EC 3.6.1.13) [Homo sapiens NUDT14, NUDT5, NUDT9; Mus musculus Nudt14, Nudt5, Nudt9; Saccharomyces cerevisiae S288C YSA1; Escherichia coli K-12 nudF; Arabidopsis thaliana At4g24730, NUDT10, NUDT14, NUDT23, NUDT2, NUDT4, NUDT6, NUDT7; Bacillus subtilis subsp. subtilis str. 168 nudF]; ADP-sugar diphosphatase (EC 3.6.1.21) [Arabidopsis thaliana NUDT14]; nucleotide diphosphatase (EC 3.6.1.9) [Homo sapiens ASMTL, ENPP1, ENPP3, NUDT15; Mus musculus Enpp1, Enpp3, Nudt15; Saccharomyces cerevisiae S288C NPP1, NPP2, YOR111W; Escherichia coli K-12 yhdE, nudI; Bacillus subtilis subsp. subtilis str. 168 maf]
   note: natural substrates
   ids: KEGG R00881; MetaCyc RXN0-5108; BRENDA BS141207,BS430207
Gene names in square brackets are Swiss-Prot proteins with that EC number.

Pathway: d-mannose degradation (BRENDA pathway; reactions matched in BKMS-react)